Fam222a mouse PMID:37942611
GO-CAM causal activity model. Organism: Mus musculus.

Activities in causal order:
1. activity of Fam222a [mutant phenotype: PMID 37942611]
   is causally upstream of or within Notch signaling pathway [mutant phenotype: PMID 37942611]
2. activity of Fam222a [mutant phenotype: PMID 37942611]
   is causally upstream of or within step 3 (response to xenobiotic stimulus) [mutant phenotype: PMID 37942611]
3. response to xenobiotic stimulus
   occurs in: endothelial cell [PMID 37942611]
4. activity of Fam222a [mutant phenotype: PMID 37942611]
   is causally upstream of or within step 5 (blood vessel development) [mutant phenotype: PMID 37942611]
5. blood vessel development
   occurs in: retina [PMID 37942611]
6. activity of Fam222a [mutant phenotype: PMID 37942611]
   is causally upstream of or within step 7 (angiogenesis) [mutant phenotype: PMID 37942611]
7. angiogenesis
   occurs in: retina [PMID 37942611]
8. activity of Fam222a [mutant phenotype: PMID 37942611]
   is causally upstream of or within step 9 (blood vessel development) [mutant phenotype: PMID 37942611]
9. blood vessel development
   occurs in: aorta [PMID 37942611]
10. activity of Fam222a [mutant phenotype: PMID 37942611]
   is causally upstream of or within endothelial cell migration [mutant phenotype: PMID 37942611]
11. activity of Fam222a [mutant phenotype: PMID 37942611]
   is causally upstream of or within vascular endothelial cell proliferation [mutant phenotype: PMID 37942611]
12. activity of Fam222a [mutant phenotype: PMID 37942611]
   is causally upstream of or within vascular endothelial growth factor signaling pathway [mutant phenotype: PMID 37942611]
13. activity of Fam222a [mutant phenotype: PMID 37942611]
   is causally upstream of or within gene expression [mutant phenotype: PMID 37942611]

Gene products: Fam222a